NAM9 (SGD:S000005081)
GO-CAM causal activity model. Organism: Saccharomyces cerevisiae S288C.

Annotated activities:
- NAM9 acts in mitochondrial translation [curator inference: PMID 11278769]
- NAM9 has structural constituent of ribosome [direct assay: PMID 11278769]
Other statements:
- NAM9 (located in mitochondrion) [high throughput direct assay: PMID 24769239]
- NAM9 (part of mitochondrial small ribosomal subunit) [direct assay: PMID 11278769]